Organism: Homo sapiens
Source: Exocarta, tissue

Members (8):
1. ACTB, CD24, CD63, EPCAM, GAPDH, MUC1, PDCD6IP, TSG101

Category: Gastric cancer cells